Phosphatidylserine synthase 1 (Ptdss1, UniProt A0A0G2JZJ5)

Organism: not recorded

Reactions catalysed:
PC(16:0/16:0) => PS(16:0/16:0)